Irr regulon
Silicibacter TM1040, RegPrecise 3

Biological process: Iron homeostasis
Effector: Heme
Regulator family: FUR
Regulator locus tag: TM1040_0183
Regulog: Irr - Rhodobacterales
Regulator type: Transcription factor
Regulation mode: repressor
Size: 12 genes in 3 operons
Method: comparative genomics reconstruction; positions are relative to the first gene's start codon

Regulated operons:
- iscR-sufS-sufB-PF01906-PF02475-sufC-sufD-PF04893-PF04893-sufS2. Site: ACCTTAGAACTGTTCTAAAGA at -117 (score 5.7). Genes: iscR (TM1040_1240): Iron-sulfur cluster regulator IscR; sufS (TM1040_1241): Cysteine desulfurase (EC 2.8.1.7); sufB (TM1040_1242): Iron-sulfur assembly protein SufB; PF01906 (TM1040_1243): hypothetical protein; PF02475 (TM1040_1244): Methyltransferase FkbM; sufC (TM1040_1245): Iron-sulfur cluster assembly ATPase protein SufC; sufD (TM1040_1246): Iron-sulfur cluster assembly protein SufD; PF04893 (TM1040_1247): hypothetical protein; PF04893 (TM1040_1248): hypothetical protein; sufS2 (TM1040_1249): Cysteine desulfurase (EC 2.8.1.7), SufS subfamily.
- fssA. Site: AATTTAGAACCATTCCAAAAC at -74 (score 5.7). Genes: fssA (TM1040_3091): putative nifU-like iron-sulphur cluster scaffold protein.
- katG. Site: AACTTAGAATAATTCTGAACT at -146 (score 5.7). Genes: katG (TM1040_2791): Catalase (EC 1.11.1.6) / Peroxidase (EC 1.11.1.7).
